Proposed model of action and mechanism by which CVB3 infection causes cardiomyocyte death
Cleavage of Desmosomal Cadherins Promotes γ-Catenin Degradation and Benefits Wnt Signaling in Coxsackievirus B3-Induced Destruction of Cardiomyocytes. Guangze Zhao, et al. Front Microbiol. 2020;11:767. PMC7225294, FIGURE 11

Proposed model of action and mechanism by which CVB3 infection causes cardiomyocyte death. CVB3 infection causes cleavage of desmosomal cadherins by both CVB3 protease and virus-activated caspase, which leads to the direct damage of cardiomyocytes and the release of γ-catenin from the desmosomal complex to the cytosol, where it degrades through the ubiquitin proteasome pathway. The degradation of γ-catenin benefits Wnt/β-catenin signaling and downregulates the IFN-β antiviral immune response, which promotes CVB3 replication and eventually causes cell death. Large arrows indicate up- or down-regulation.

Possible Homo sapiens genes, matched automatically to the figure's text: CTNNB1, ISG15, MAVS, IFNB1, DSG2, DSC2
